Algae-derived polysaccharides supplementation ameliorates heat stress-induced impairment of bursa of Fabricius via modulating NFKB signaling pathway in broilers
Algae-derived polysaccharides supplementation ameliorates heat stress-induced impairment of bursa of Fabricius via modulating NF-κB signaling pathway in broilers. Wen-Chao Liu, et al. Poult Sci. 2021 Aug;100(8):101139. PMC8264154, F5

Proposed mechanism of algae-derived polysaccharides (ADP) alleviates heat stress (HS)-induced bursa of Fabricius injure via modulating NF-κB signaling pathway in broilers. IκBα, inhibitor kappa B alpha; NF-κB p65, nuclear factor-kappa B p65; TNF-α, tumor necrosis factor-α, IFN-γ, interferon-γ, IL, interleukin; Th, T-helper cells.
